Reaction class: C1b-C2a:S2a-*:C1c-C2c; C1c-C2c:*-*:C1b+C5a+N1b-C2a+C5a+N1b
KEGG reaction class RC03525 (atom-type changes at the reaction centre, the different atoms and the matched atoms)

[Substrate-product pairs]
- [Protein]-dehydroalanine / [Protein]-S-[5-carboxy-1-(5-O-phosphono-beta-D-ribofuranosyl)pyridin-1-ium-3-carbonyl]-L-cysteine
- [Protein]-dehydroalanine / [Protein]-S-[1-(5-O-phosphono-beta-D-ribofuranosyl)-5-(sulfanylcarbonyl)pyridin-1-ium-3-carbonyl]-L-cysteine

[Reactions]
- [Protein]-S-[5-carboxy-1-(5-O-phosphono-beta-D-ribofuranosyl)pyridin-1-ium-3-carbonyl]-L-cysteine <=> [Protein]-dehydroalanine + Pyridinium-3-carboxy-5-thiocarboxylic acid mononucleotide (R12061)
- [Protein]-S-[1-(5-O-phosphono-beta-D-ribofuranosyl)-5-(sulfanylcarbonyl)pyridin-1-ium-3-carbonyl]-L-cysteine <=> [Protein]-dehydroalanine + Pyridinium-3,5-bisthiocarboxylate mononucleotide (R12065)

[Orthologs]
- cysteine-dependent pyridinium-3,5-bisthiocarboxylic acid mononucleotide synthase [EC:4.4.1.37 4.4.1.45] (K06864)
